oxalate oxidase (EC 1.2.3.4): catalytic mechanism

Oxalate oxidase (OXO) catalyses the conversion of oxalate and dioxygen to hydrogen peroxide and carbon dioxide. The enzyme is widespread in nature but is most abundant in higher plant tissues, particularly germinating seeds. It is a member of a functionally diverse superfamily known at the cupins or double stranded β-helix proteins containing a mononuclear manganese centre in each subunit. The mechanism for OXO remains unclear. It is closely related to the bicupin oxalate decarboxylase which also contains manganese but produces carbon dioxide and formate.
Reference protein: Oxalate oxidase 1,  (P45850) of Hordeum vulgare (Barley)
Reaction: 2 hydron (CHEBI:15378) + dioxygen (CHEBI:15379) + oxalate(2-) (CHEBI:30623) => hydrogen peroxide (CHEBI:16240) + 2 carbon dioxide (CHEBI:16526)

Mechanism proposal 1 (rating 2 of 3): This mechanism is consistent with the results from a study demonstrating that oxalate oxidase and oxalate decarboxylase activities can be interchanged by mutating an active site lid. Oxalate binds to Mn(II), which then undergoes oxidation to Mn(III) upon binding of dioxygen. Reduction of Mn(III) to Mn(II) and decarboxylation occur, which is followed by insertion of the superoxide radical into oxalate. If the insertion occurred before decarboxylation, the mechanism would be committed to oxidation.
Step 1. Monodentate coordination of oxalate monoanion, displacing one solvent molecule from the Mn(II) centre.
Step 2. Dioxygen binding to Mn(II) displaces another solvent molecule, and forms an Mn(III) superoxide metalloradical complex.
Step 3. Activation of the Mn(III)-bound oxalate through deprotonation (inferred by curator). This causes the oxalate bridging oxygen to transfer an electron to the Mn(III) centre.
Step 4. Decarboxylation of the radical oxalyl anion.
Step 5. The superoxide radical binds to the the radical carbonyl group.
Step 6. A second decarboxylation occurs and along with two proton transfers, to form hydrogen peroxide.
Chemical components: colligation, overall product formed, electron transfer, substitution (not covered by the Ingold mechanisms), intermediate formation, cofactor used, decarboxylation, coordination to a metal ion, decoordination from a metal ion, proton transfer
References: Substrate Binding Mode and Molecular Basis of a Specificity Switch in Oxalate Decarboxylase. (PMID:27014926); Oxalate decarboxylase and oxalate oxidase activities can be interchanged with a specificity switch of up to 282,000 by mutating an active site lid. (PMID:17924657)

Mechanism proposal 2 (rating 2 of 3): This mechanism identifies the fraction of the enzyme containing Mn(III) as the active form of the enzyme. Monodentate coordination of the oxalate monoanion to an Mn(III) centre. Under anaerobic conditions, oxalate reduces Mn(III) to Mn(II) and forms an oxalyl free radical. Decarboxylation leaves a carbon dioxide radical anion bound to Mn(II). Dioxygen intercepts the carbon dioxide radical anion, generating a second molecule of carbon dioxide and superoxide. Subsequent electron transfer from Mn(II) to a hydroperoxyl radical generates hydrogen peroxide. This mechanism may be specific to barley oxalate oxidase.
Step 1. Monodentate coordination of oxalate monoanion, displacing one solvent molecule from an Mn(III) centre.
Step 2. Under anaerobic conditions, oxalate reduces Mn(III) to Mn(II) and forms an oxalyl free radical. Proton transfer inferred by curator.
Step 3. Decarboxylation in aqueous conditions releases carbon dioxide and leaves a carbon dioxide radical anion bound to Mn(II).
Step 4. Dioxygen intercepts the carbon dioxide radical anion, generating a second molecule of carbon dioxide and superoxide. Protonation inferred by curator.
Step 5. Electron transfer from Mn(II) to a hydroperoxyl radical, generating hydrogen peroxide. A other molecule binds the metal ion to regenerate the active site.
Chemical components: native state of cofactor regenerated, overall product formed, decoordination from a metal ion, intermediate collapse, substitution (not covered by the Ingold mechanisms), electron transfer, cofactor used, decarboxylation, coordination to a metal ion, intermediate formation, proton transfer, radical termination
References: Burst kinetics and redox transformations of the active site manganese ion in oxalate oxidase: implications for the catalytic mechanism. (PMID:17210574)

Mechanism proposal 3 (rating 2 of 3): This mechanism begins with octahedral coordination of the manganese ion at the catalytic centre of the enzyme by three histidine residues (His88, His90 and His137), one glutamate (Glu95) and two solvent water molecules. Monodentate coordination of the oxalate substrate displaces a water molecule from the Mn(II) centre. Then dioxygen binding to Mn(II) displaces another solvent molecule, and forms an Mn(III) superoxide metalloradical complex. The superoxide radical performs a nucleophilic attack on the proximal carboxyl group, activating the substrate. Hydrogen atom transfer forms a distal carboxyl radical species, and the substrate rearranges by homolytic C-C bond cleavage and reduction of Mn(III). Lastly, it is possible that release of products includes hydrolysis of percarbonate (not shown).
Step 1. Monodentate coordination of oxalate monoanion, displacing one solvent molecule from the Mn(II) centre. This forms the dioxygen binding site and lowers the redox potential of the Mn(II)-Mn(III) couple, activating the metal ion to bind dioxygen as a superoxide anion. Leu77 and Met149 provide steric constraints on bidentate coordination.
Step 2. Dioxygen binding to Mn(II) displaces another solvent molecule, and forms an Mn(III) superoxide metalloradical complex.
Step 3. The superoxide radical performs a nucleophilic attack on the proximal carboxyl group, activating the substrate.
Step 4. Hydrogen atom transfer forms a distal carboxyl radical species.
Step 5. Substrate radical rearranges with homolytic C-C bond cleavage and reduction of Mn(III) to Mn(II).
Step 6. The remaining products are formed by an intramolecular elimination. Two water molecules bind the metal to regenerate the initial step. This step is inferred by the curator.
Chemical components: bimolecular nucleophilic addition, colligation, native state of cofactor regenerated, inferred reaction step, radical propagation, overall product formed, intermediate collapse, substitution (not covered by the Ingold mechanisms), intermediate formation, homolysis, cofactor used, decarboxylation, hydrogen transfer, coordination to a metal ion, overall reactant used, decoordination from a metal ion, intramolecular elimination, radical termination
References: Structural and spectroscopic studies shed light on the mechanism of oxalate oxidase. (PMID:16291738); Hydrogen peroxide inhibition of bicupin oxalate oxidase. (PMID:28486485); Germin is a manganese containing homohexamer with oxalate oxidase and superoxide dismutase activities. (PMID:11062559)

Catalytic residues:
- Asn75 (Asn75 in PDB 2et1 chain A, CATH 2.60.120.10): hydrogen bond acceptor
- Asn85 (Asn85 in PDB 2et1 chain A, CATH 2.60.120.10): hydrogen bond donor
- Gln139 (Gln139 in PDB 2et1 chain A, CATH 2.60.120.10): hydrogen bond acceptor, hydrogen bond donor
- His90 (His90 in PDB 2et1 chain A, CATH 2.60.120.10): metal ligand
- His88 (His88 in PDB 2et1 chain A, CATH 2.60.120.10): metal ligand
- His137 (His137 in PDB 2et1 chain A, CATH 2.60.120.10): metal ligand
- Glu95 (Glu95 in PDB 2et1 chain A, CATH 2.60.120.10): metal ligand
- Met149 (Met149 in PDB 2et1 chain A, CATH 2.60.120.10): steric role
- Val77 (Val77 in PDB 2et1 chain A, CATH 2.60.120.10): steric role
